formaldehyde assimilation II (RuMP Cycle)

Organism: Mycoplasma genitalium G37
Source: MgenCyc 16.0

Identifier: PWY_1861
Pathway class: Pathway
